Type: complex
Organism: Homo sapiens

Targets:
1. [this complex] up-regulates the activity of CHEK2 (indirect). PMID 23438602
2. [this complex] up-regulates the activity of RAD51 by relocalization. PMID 23438602

Regulator: D1-D2-G-X3 complex
Identifier: SIGNOR-C301
Members: FANCG, XRCC3, BRCA2, FANCD2